Regulator: 4-[6-[4-(1-piperazinyl)phenyl]-3-pyrazolo[1,5-a]pyrimidinyl]quinoline
Type: chemical
Organism: Homo sapiens
Identifier: CHEBI:91387

Targets:
4-[6-[4-(1-piperazinyl)phenyl]-3-pyrazolo[1,5-a]pyrimidinyl]quinoline (chemical) down-regulates ACVR1 by chemical inhibition. Other
4-[6-[4-(1-piperazinyl)phenyl]-3-pyrazolo[1,5-a]pyrimidinyl]quinoline (chemical) down-regulates BMPR1A by chemical inhibition. Other